# Histone-lysine N-methyltransferase EZH1 (gene EZH1, UniProt A7E2Z2, BMDBP00418)

Organism: Bos taurus
Type: enzyme
EC: 2.1.1.356
General function: Involved in DNA binding
Specific function: Polycomb group (PcG) protein. Catalytic subunit of the PRC2/EED-EZH1 complex, which methylates 'Lys-27' of histone H3, leading to transcriptional repression of the affected target gene. Able to mono-, di- and trimethylate 'Lys-27' of histone H3 to form H3K27me1, H3K27me2 and H3K27me3, respectively. Required for embryonic stem cell derivation and self-renewal, suggesting that it is involved in safeguarding embryonic stem cell identity. Compared to EZH2-containing complexes, it is less abundant in embryonic stem cells, has weak methyltransferase activity and plays a less critical role in forming H3K27me3, which is required for embryonic stem cell identity and proper differentiation (By similarity).

## Associated metabolites
L-Lysine; S-Adenosylhomocysteine; S-Adenosylmethionine